Organism: Ehrlichia chaffeensis (strain ATCC CRL-10679 / Arkansas)

Sub-pathway: phosphatidylethanolamine from CDP-diacylglycerol
Step 2 of 2: Phosphatidylserine decarboxylase proenzyme, gene psd (ECH_0779), UniProt Q2GG56, EC 4.1.1.65
  a 1,2-diacyl-sn-glycero-3-phospho-L-serine + H(+) = a 1,2-diacyl-sn-glycero-3-phosphoethanolamine + CO2 [RHEA:20828]
  Cofactors: pyruvate
  Location: Cell membrane; Peripheral membrane protein
  Evidence for the pathway: by sequence model

Pathway: phosphatidylethanolamine biosynthesis (phospholipid metabolism) in Ehrlichia chaffeensis (strain ATCC CRL-10679 / Arkansas).
